MNXR160251: Phosphatidate phosphatase (16:1(9Z)/22:6(4Z,7Z,10Z,13Z,16Z,19Z))

Reaction: 1,2-Diacyl-sn-glycerol(16:1(9Z)/22:6(4Z,7Z,10Z,13Z,16Z,19Z)) + phosphate = 1-9-hexadecenoyl-2-4,7,10,13,16,19-docosahexaenoyl-sn-glycerol-3-phosphate + H2O
Not balanced or not checked.
Compounds:
- 1,2-Diacyl-sn-glycerol(16:1(9Z)/22:6(4Z,7Z,10Z,13Z,16Z,19Z)) (MNXM1091530; biggM:12dgr1619Z226n3)
- phosphate (MNXM9; chebi:43474), HO4P, charge -2, SMILES [H]OP(=O)([O-])[O-]
- 1-9-hexadecenoyl-2-4,7,10,13,16,19-docosahexaenoyl-sn-glycerol-3-phosphate (MNXM1093542; biggM:pa1619Z226n3)
- H2O (WATER; mnx:WATER), H2O, charge 0, SMILES [H]O[H]

The same reaction in each source database:
- BiGG PAPA_HDE_DHA_c (Phosphatidate phosphatase (16:1(9Z)/22:6(4Z,7Z,10Z,13Z,16Z,19Z))): Phosphate + 1,2-Diacyl-sn-glycerol(16:1(9Z)/22:6(4Z,7Z,10Z,13Z,16Z,19Z)) = H2O H2O + 1-9-hexadecenoyl-2-4,7,10,13,16,19-docosahexaenoyl-sn-glycerol-3-phosphate
